Curated chemical-gene interactions, Comparative Toxicogenomics Database
Organism: Rattus norvegicus

The compound results in increased secretion of protein:
- B2m, Calb1, Havcr1, Lcn2, Spp1 (PMID 27742868)
- Cma1 (PMID 35114312)

The compound results in decreased expression of protein:
- Abcc4, Slc22a6, Slc22a8 (PMID 35114312)

The compound results in increased expression of protein:
- Acta2, Cst3, Tgfb1 (PMID 35114312)

Interactions in context:
- ABCB4 protein affects the transport of the compound (PMID 21240898, 21341280)
- Calcitriol promotes the reaction [ABCB4 protein affects the transport of the compound] (PMID 21240898, 21341280)
- [the compound co-treated with Probenecid co-treated with Cromolyn Sodium] affects the expression of ABCC4 protein (PMID 35114312)
- [the compound co-treated with Probenecid co-treated with Valsartan] affects the expression of ABCC4 protein (PMID 35114312)
- [the compound co-treated with Probenecid] results in decreased expression of ABCC4 protein (PMID 35114312)
- [the compound co-treated with Probenecid] results in increased expression of ACTA2 protein (PMID 35114312)
- Cromolyn Sodium inhibits the reaction [[the compound co-treated with Probenecid] results in increased expression of ACTA2 protein] (PMID 35114312)
- Valsartan inhibits the reaction [[the compound co-treated with Probenecid] results in increased expression of ACTA2 protein] (PMID 35114312)
- Cromolyn Sodium inhibits the reaction [[Probenecid co-treated with the compound] results in increased expression of AGT protein] (PMID 35114312)
- [Probenecid co-treated with the compound] results in increased expression of AGT protein (PMID 35114312)
- [Probenecid co-treated with Valsartan co-treated with the compound] results in increased expression of AGT protein (PMID 35114312)
- [the compound co-treated with Probenecid] results in increased expression of CST3 protein (PMID 35114312)
- Cromolyn Sodium inhibits the reaction [[the compound co-treated with Probenecid] results in increased expression of CST3 protein] (PMID 35114312)
- [Probenecid co-treated with Valsartan co-treated with the compound] results in increased expression of CST3 protein (PMID 35114312)
- [Probenecid co-treated with Valsartan] inhibits the reaction [the compound results in increased expression of CST3 protein] (PMID 35114312)
- [the compound co-treated with Probenecid co-treated with Cromolyn Sodium] affects the expression of SLC22A6 protein (PMID 35114312)
- [the compound co-treated with Probenecid co-treated with Valsartan] affects the expression of SLC22A6 protein (PMID 35114312)
- [the compound co-treated with Probenecid] results in decreased expression of SLC22A6 protein (PMID 35114312)
- SLC22A6 protein results in increased uptake of the compound (PMID 16857889)
- Valsartan inhibits the reaction [[the compound co-treated with Probenecid] results in decreased expression of SLC22A6 protein] (PMID 35114312)
- [the compound co-treated with Probenecid co-treated with Cromolyn Sodium] results in increased expression of SLC22A8 protein (PMID 35114312)
- [the compound co-treated with Probenecid co-treated with Valsartan] results in increased expression of SLC22A8 protein (PMID 35114312)
- [the compound co-treated with Probenecid] results in decreased expression of SLC22A8 protein (PMID 35114312)
- Cromolyn Sodium inhibits the reaction [[the compound co-treated with Probenecid] results in decreased expression of SLC22A8 protein] (PMID 35114312)
- [the compound co-treated with Probenecid] results in increased expression of TGFB1 protein (PMID 35114312)
- Cromolyn Sodium inhibits the reaction [[the compound co-treated with Probenecid] results in increased expression of TGFB1 protein] (PMID 35114312)
- Valsartan inhibits the reaction [[the compound co-treated with Probenecid] results in increased expression of TGFB1 protein] (PMID 35114312)

Effects on cell and tissue processes:
- the compound results in decreased cellular metabolic process, in Blood, Cell Line, Tumor (PMID 35114312)
- [the compound results in decreased cellular metabolic process] which results in increased secretion of CMA1 protein, in Blood, Cell Line, Tumor (PMID 35114312)
- [the compound co-treated with Probenecid] affects creatinine metabolic process, in Serum (PMID 35114312)
- [[the compound co-treated with Probenecid] affects creatinine metabolic process] which results in increased abundance of Creatinine, in Serum (PMID 35114312)
- [Cromolyn Sodium co-treated with the compound co-treated with Probenecid] affects creatinine metabolic process, in Serum (PMID 35114312)
- [[Cromolyn Sodium co-treated with the compound co-treated with Probenecid] affects creatinine metabolic process] which results in decreased abundance of Creatinine, in Serum (PMID 35114312)
- Cromolyn Sodium inhibits the reaction [[[the compound co-treated with Probenecid] affects creatinine metabolic process] which results in increased abundance of Creatinine], in Serum (PMID 35114312)
- the compound results in increased mast cell degranulation, in Blood, Cell Line, Tumor (PMID 35114312)
- Cromolyn Sodium inhibits the reaction [[Probenecid co-treated with the compound] affects mast cell homeostasis], in Kidney (PMID 35114312)
- [Probenecid co-treated with the compound] affects mast cell homeostasis, in Kidney (PMID 35114312)
- Valsartan inhibits the reaction [[Probenecid co-treated with the compound] affects mast cell homeostasis], in Kidney (PMID 35114312)

Compound: adefovir (MeSH C053001)
